MNXR198239: campesterol,NADPH---hemoprotein reductase:oxygen 22S-oxidoreductase (hydroxylating)

Reaction: 22alpha-Hydroxy-campesterol (MNXM1371628) + [Oxidized NADPH---hemoprotein reductase] (MNXM729103) + H2O (WATER) = [Reduced NADPH---hemoprotein reductase] (MNXM728239) + campesterol (MNXM731577) + O2 (MNXM735438)
Not balanced or not checked.
Compounds:
- 22alpha-Hydroxy-campesterol (MNXM1371628; keggC:C15795), C28H48O2, charge 0, SMILES CC(C)[C@H](C)C[C@H](O)[C@@H](C)[C@H]1CCC2[C@@H]3CC=C4C[C@@H](O)CC[C@]4(C)[C@H]3CC[C@@]21C
- [Oxidized NADPH---hemoprotein reductase] (MNXM729103; keggC:C03161)
- H2O (WATER; mnx:WATER), H2O, charge 0, SMILES [H]O[H]
- [Reduced NADPH---hemoprotein reductase] (MNXM728239; keggC:C03024)
- campesterol (MNXM731577; chebi:28623), C28H48O, charge 0, SMILES CC(C)[C@H](C)CC[C@@H](C)[C@H]1CC[C@H]2[C@@H]3CC=C4C[C@@H](O)CC[C@]4(C)[C@H]3CC[C@]12C
- O2 (MNXM735438; chebi:15379), O2, charge 0, SMILES O=O
EC numbers: 1.14.14.178 (steroid 22S-hydroxylase)

The same reaction in each source database:
- KEGG R07445 (campesterol,NADPH---hemoprotein reductase:oxygen 22S-oxidoreductase (hydroxylating)): Campesterol + Oxygen + [Reduced NADPH---hemoprotein reductase] <=> 22alpha-Hydroxy-campesterol + [Oxidized NADPH---hemoprotein reductase] + H2O
